MNXR168458: reaction in the MetaNetX namespace

Reaction: hexadecanoyl-CoA + decan-1-ol = decanyl hexadecanoate + CoA
Mass and charge balanced.
Compounds:
- hexadecanoyl-CoA (MNXM1106160; chebi:57379), C37H62N7O17P3S, charge -4, SMILES CCCCCCCCCCCCCCCC(=O)SCCNC(=O)CCNC(=O)[C@H](O)C(C)(C)COP(=O)([O-])OP(=O)([O-])OC[C@H]1O[C@@H](N2C=NC3=C2N=CN=C3N)[C@H](O)[C@@H]1OP(=O)([O-])[O-]
- decan-1-ol (MNXM8520; chebi:28903), C10H22O, charge 0, SMILES CCCCCCCCCCO
- decanyl hexadecanoate (MNXM147075; chebi:84063), C26H52O2, charge 0, SMILES CCCCCCCCCCCCCCCC(=O)OCCCCCCCCCC
- CoA (MNXM727276; chebi:57287), C21H32N7O16P3S, charge -4, SMILES CC(C)(COP(=O)([O-])OP(=O)([O-])OC[C@H]1O[C@@H](N2C=NC3=C2N=CN=C3N)[C@H](O)[C@@H]1OP(=O)([O-])[O-])[C@@H](O)C(=O)NCCC(=O)NCCS

The same reaction in each source database:
- Rhea 44096: decan-1-ol + hexadecanoyl-CoA = decyl hexadecanoate + CoA
